IFT25: pathway-derived functional interactions
Reactome functional interaction network. Organism: Homo sapiens.

IFT25 is functionally linked, without direction, to [same complex, shared input] CLUAP1, DYNC2H1, DYNC2I1, DYNC2I2, DYNC2LI1, DYNLL1, DYNLL2, DYNLRB1, DYNLRB2, IFT122, IFT140, IFT172, IFT20, IFT22, IFT27, IFT43, IFT46, IFT52, IFT56, IFT57, IFT70B, IFT74, IFT80, IFT81, IFT88, KIF3A, KIF3B, KIF3C, KIFAP3, TRAF3IP1, TTC21B, WDR19, WDR35.